Reaction: Periplasmic O antigen group O:53 polysaccharide with a long chain length (25 repeat units) + 4 undecaprenyl diphosphate = 5 Periplasmic O antigen group O:53 polysaccharide with a short chain length (15 repeat units)
Not balanced or not checked.
Compounds:
- Periplasmic O antigen group O:53 polysaccharide with a long chain length (25 repeat units) (MNXM1092368; biggM:OA53_ST)
- undecaprenyl diphosphate (MNXM1364680; chebi:53042), C55H92O7P2, charge 0, SMILES CC(C)=CCCC(C)=CCCC(C)=CCCC(C)=CCCC(C)=CCCC(C)=CCCC(C)=CCCC(C)=CCCC(C)=CCCC(C)=CCCC(C)=CCOP(=O)(O)OP(=O)(O)O
- Periplasmic O antigen group O:53 polysaccharide with a short chain length (15 repeat units) (MNXM1094380; biggM:udcdpglcnac_a1_3_rmn_b1_4_galnac_a1_4_galf)

The same reaction in each source database:
- BiGG: 4 Undecaprenyl diphosphate + Periplasmic O antigen group O:53 polysaccharide with a long chain length (25 repeat units) = 5 Periplasmic O antigen group O:53 polysaccharide with a short chain length (15 repeat units)

Names: O-antigen group O:53 polymerase yielding a short O antigen length (15 repeat units)

Source identifiers: BiGG OA53PST
MetaNetX MNXR160023
